Pathway figure: Kidney injury molecule-1 inhibits metastasis of renal cell carcinoma
Paper: Kidney injury molecule-1 inhibits metastasis of renal cell carcinoma. Jasper C. Lee, et al. Sci Rep. 2021;11:11840. PMC8178330, F6

Caption: Schematic representation of the potential interaction between KIM-1 and the Rho signaling pathway in RCC cells. KIM-1 expression on RCC cells constrictively binds and inhibits Gα12 activation by blocking GTP-exchange. Inactivation of Gα12 results in downstream inhibition of the small GTPase Rho which has been implicated in promoting the progression and migration of a variety of cancer cells,. Schematic representation of proposed effects how KIM-1 expression inhibits transcription of pro-metastatic Rab27b, possibly inhibiting protein effects such as invasion and metastasis of RCC cells.
